Compound: N-(30-(9Z,12Z-Octadecadienoyloxy)-tricontanoyl)-sphing-4-enine
KEGG compound C13918

Properties:
* Formula: C66H125NO5
* Exact mass: 1011.9558
* Mol weight: 1012.7024

Classification:
* Lipids > SP  Sphingolipids > SP02 Ceramides > SP0204 Acylceramides

Cross-references:
* PubChem: 854162
* ChEBI: 34862
* LIPIDMAPS: LMSP02040001
* 3DMET: B04612
* NIKKAJI: J1.573.692E
